MNXR103828: RE3198

Reaction: NADH + 2 H(+) + L-dopachrome = leucodopachrome + NAD(+)
Mass and charge balanced.
Compounds:
- NADH (MNXM10; chebi:57945), C21H27N7O14P2, charge -2, SMILES NC(=O)C1=CN([C@@H]2O[C@H](COP(=O)([O-])OP(=O)([O-])OC[C@H]3O[C@@H](N4C=NC5=C4N=CN=C5N)[C@H](O)[C@@H]3O)[C@@H](O)[C@H]2O)C=CC1
- H(+) (MNXM1; mnx:PROTON), H, charge 1, SMILES [H+]
- L-dopachrome (MNXM726109; chebi:57509), C9H6NO4, charge -1, SMILES O=C1C=C2C[C@@H](C(=O)[O-])NC2=CC1=O
- leucodopachrome (MNXM2390; chebi:231766), C9H9NO4, charge 0, SMILES O=C([O-])[C@@H]1CC2=C(C=C(O)C(O)=C2)[NH2+]1
- NAD(+) (MNXM8; chebi:57540), C21H26N7O14P2, charge -1, SMILES NC(=O)C1=CC=C[N+]([C@@H]2O[C@H](COP(=O)([O-])OP(=O)([O-])OC[C@H]3O[C@@H](N4C=NC5=C4N=CN=C5N)[C@H](O)[C@@H]3O)[C@@H](O)[C@H]2O)=C1

The same reaction in each source database:
- BiGG RE3198C (RE3198): Nicotinamide adenine dinucleotide + 2-Carboxy-2,3-dihydro-5,6-dihydroxyindole = H+ + Nicotinamide adenine dinucleotide - reduced + L-Dopachrome
- VMH RE3198C: h + Nicotinamide adenine dinucleotide - reduced + L-dopachromate => Nicotinamide adenine dinucleotide + 2-Carboxy-2,3-dihydro-5,6-dihydroxyindole
